Lipopolysaccharide biosynthesis in Rhizobium etli (strain ATCC 51251 / DSM 11541 / JCM 21823 / NBRC 15573 / CFN 42)

Class: Bacterial outer membrane biogenesis

Member: 3-deoxy-manno-octulosonate cytidylyltransferase, gene kdsB (RHE_CH00132), UniProt Q2KDX9, EC 2.7.7.38
  3-deoxy-alpha-D-manno-oct-2-ulosonate + CTP = CMP-3-deoxy-beta-D-manno-octulosonate + diphosphate [RHEA:23448]
  Location: Cytoplasm
  Evidence for the pathway: by sequence model
